Flufenamic acid (JAN/USAN/INN)
KEGG drug D01581
Also called: Arlef (TN)

## Properties
- Formula: C14H10F3NO2
- Exact mass: 281.0664
- Mol weight: 281.23

## Efficacy
- Anti-inflammatory, COX inhibitor

## Targets
- PTGS1 (COX1)
- PTGS2 (COX2)

## Pathways of the targets
- Arachidonic acid metabolism (hsa00590)

## Class
- Anti-inflammatory
- DG01504  Nonsteroidal anti-inflammatory drug (NSAID)
- DG01911  Anti-inflammatory drug, fenamic acid derivatives

## Classification
- Anatomical Therapeutic Chemical (ATC) classification > M MUSCULO-SKELETAL SYSTEM > M01 ANTIINFLAMMATORY AND ANTIRHEUMATIC PRODUCTS > M01A ANTIINFLAMMATORY AND ANTIRHEUMATIC PRODUCTS, NON-STEROIDS > M01AG Fenamates > M01AG03 Flufenamic acid
- Drug groups > Anti-inflammatory > DG01504  Nonsteroidal anti-inflammatory drug (NSAID) > DG01911  Anti-inflammatory drug, fenamic acid derivatives > DG00757  Flufenamic acid
- Target-based classification of drugs > Enzymes > Oxidoreductases (EC1) > Prostaglandin synthase > PTGS1 (COX1)
- Target-based classification of drugs > Enzymes > Oxidoreductases (EC1) > Prostaglandin synthase > PTGS2 (COX2)

## Comment
- Fenamic acid derivative
- Same as: C13038
- ATC code: M01AG03
- Chemical structure group: DG00757
- Product (DG00757): D01823<JP>

## Cross-references
- CAS: 530-78-9
- PubChem: 7848644
- ChEBI: 42638
- PDB-CCD: FLF[PDBj]
- LigandBox: D01581
- J-GLOBAL: J2.064H
